Organism: Pseudomonas syringae pv. syringae (strain B728a)

Sub-pathway: AMP from IMP
Step 1 of 2: Adenylosuccinate synthetase, gene purA (Psyr_0577), UniProt Q4ZYX5, EC 6.3.4.4
  IMP + L-aspartate + GTP = N(6)-(1,2-dicarboxyethyl)-AMP + GDP + phosphate + 2 H(+) [RHEA:15753]
  Cofactors: Mg(2+)
  Location: Cytoplasm
  Evidence for the pathway: by sequence model

Pathway: AMP biosynthesis via de novo pathway (purine metabolism) in Pseudomonas syringae pv. syringae (strain B728a).
